Reaction: L-asparagine + glycine = glycyl-L-asparagine + H2O
Mass and charge balanced.

The same reaction in each source database:
- MetaCyc: glycyl-L-asparagine + H2O => glycine + L-asparagine
- Rhea: glycyl-L-asparagine + H2O = L-asparagine + glycine
- ModelSEED: H2O + gly-asn = Glycine + L-Asparagine
- VMH: Water + Glycyl-L-asparagine => Glycine + L-asparagine

Names: RXN0-6982.c; cytosol non-specific dipeptidase
EC numbers: 3.4.13.18 (cytosol non-specific dipeptidase)
Source identifiers: MetaCyc RXN0-6982, Rhea 37307, ModelSEED rxn18041, VMH GLYASN1c
MetaNetX MNXR123350
